PDHB: pathway-derived functional interactions
Reactome functional interaction network. Organism: Homo sapiens.

- PDHB acts on and is inhibited (-) by [catalysis, inhibition, same complex] DLAT.
- PDHB is acted on by [catalysis] PDK1, PDK3, PDK4, PDP1, PDP2, PDPR.
- PDHB is functionally linked, without direction, to [catalysis, inhibition] PDK2.
- PDHB is functionally linked, without direction, to [same complex, same reaction] DLD, PDHA1, PDHA2, PDHX.
- PDHB is functionally linked, without direction, to [same complex, shared input] CLPP, CLPX, LONP1.